Organism: Homo sapiens
Source: GPCRdb, functional category of intercellular communication
Parent category: receptor

Members (8):
P2RY1, P2RY11, P2RY12, P2RY13, P2RY14, P2RY2, P2RY4, P2RY6

Category: class a rhodopsin nucleotide p2y